photosystem II PsbT protein
KEGG ortholog K02718
Symbol: psbT

## Pathways
  Photosynthesis (map00195)
  Metabolic pathways (map01100)

## Functional classification
  KEGG Orthology (KO) > Brite Hierarchies > Protein families: metabolism > Photosynthesis proteins
  Photosynthesis proteins > Photosystem and electron transport system > Photosystem II (P680 chlorophyll a) [OT] > Other common subunits

## Genes in model organisms
  Arabidopsis thaliana (thale cress): psbT
  Oryza sativa japonica (Japanese rice): psbT
  Synechocystis sp. PCC 6803: psbT

## References
  Iwai M et al. PSII-Tc protein plays an important role in dimerization of photosystem II. Plant Cell Physiol 45:1809-16 (2004) doi:10.1093/pcp/pch207
